Pathway: starch biosynthesis
Organism: Sorghum bicolor (Sorghum) (Sorghum vulgare)

Class: Glycan biosynthesis

Member: Granule-bound starch synthase 1, chloroplastic/amyloplastic, gene WAXY (Sb03g020190), UniProt Q43134, EC 2.4.1.242
  an NDP-alpha-D-glucose + [(1->4)-alpha-D-glucosyl](n) = [(1->4)-alpha-D-glucosyl](n+1) + a ribonucleoside 5'-diphosphate + H(+) [RHEA:15873]
  Location: Plastid, chloroplast. Plastid, amyloplast
